Possible Homo sapiens genes, matched automatically to the figure's text: C3, F2, C2

Caption: Results of the partial least square structural equation modeling analysis demonstrated significant associations among 4 latent variables: unmodifiable epilepsy severity, modifiable treatment, imaging seizure-affected network abnormality, neurocognitive impairment. (A) Pathway (i) unmodifiable epilepsy severity→modifiable treatment→ neurocognitive impairment. (B) Pathway (ii) unmodifiable epilepsy severity→modifiable treatment→imaging seizure-affected network abnormality→neurocognitive impairment. *, **, and *** indicate the P values of indicator loading (gray) and path coefficient (black) less than 0.05, 0.01, and 0.001, respectively
Paper: Classification of neurocognitive impairment in pediatric drug-resistant focal epilepsy by quantifying seizure-affected brain network abnormalities in clinical diffusion-weighted imaging connectome. Jeong-Won Jeong, et al. Clin Exp Pediatr. 2026 May;69(5). PMC13153738, F4
Pathway figure: Classification of neurocognitive impairment in pediatric drug-resistant focal epilepsy by quantifying seizure-affected brain network abnormalities in clinical diffusion-weighted imaging connectome
